Pathway figure: DPP3: From biomarker to therapeutic target of cardiovascular diseases
Paper: DPP3: From biomarker to therapeutic target of cardiovascular diseases. Peng Ye, et al. Front Cardiovasc Med. 2022;9:974035. PMC9605584, F1
Text mining of the figure suggests these Homo sapiens genes: DPP3, ACE2, NQO1

Caption: DPP3 contributes to the occurrence and development of cardiovascular diseases by regulating inflammatory response, RAS, and oxidative stress. × represents blocking this pathway. √ means promoting this mechanism. DPP3, Dipeptidyl peptidases 3; RAS, renin-angiotensin system; Nrf2, Nuclear factor-erythroid-2-related factor 2; INrf2, inhibitor of Nrf2; NQO1, quinone oxidoreductase 1.
